Curated chemical-gene interactions, Comparative Toxicogenomics Database
Organism: Homo sapiens

The compound results in increased secretion of protein:
- MUC5B (PMID 21981454)

Interactions in context:
- the compound promotes the reaction [hydroquinone results in increased activity of TRPA1 protein] (PMID 28790335)
- the compound promotes the reaction [[hydroquinone results in increased activity of TRPA1 protein] which results in increased import of Calcium] (PMID 28790335)

Compound: mustard oil (MeSH C027793)
